Causal activity model. Organism: Mus musculus.

1. activity of Atp1a3 [direct assay: PMID 26463346]
   is causally upstream of or within fear response [direct assay: PMID 26463346]
2. activity of Atp1a3 [direct assay: PMID 26463346]
   is causally upstream of or within multicellular organism growth [direct assay: PMID 26463346]
3. activity of Atp1a3 [direct assay: PMID 26463346]
   is causally upstream of or within neuromuscular process controlling balance [direct assay: PMID 26463346]
4. activity of Atp1a3 [direct assay: PMID 26463346]
   is causally upstream of or within visual learning [direct assay: PMID 26463346]
Other statements:
- Atp1a3
- fear response
- molecular_function
- multicellular organism growth
- neuromuscular process controlling balance
- visual learning

Gene products: Atp1a3

Model: Atp1a3 mouse PMID:26463346